Network: ALG3 deficiency in N-glycan precursor biosynthesis
KEGG network element N00661, Homo sapiens
Type: Variant

## Definition
G00006+Man-P-Dol -- ALG3*

## Steps
1. The mutant ALG3* fails to act on G00006+Man-P-Dol ((GlcNAc)2 (Man)5 (PP-Dol)1+Dolichyl phosphate D-mannose).

## Variants
  10195v1  ALG3 deficiency

## Metabolites
  G00006
  Man-P-Dol (G10617)

## Genes
  ALG3; ALG3, alpha-1,3- mannosyltransferase (GeneID 10195)

## Network maps
  N-Glycan precursor biosynthesis (nt06015)

## Pathways
  N-Glycan biosynthesis (hsa00510)

## Diseases
  Congenital disorders of glycosylation type I (H00118)

## References
  Denecke J et al. An activated 5' cryptic splice site in the human ALG3 gene generates a premature termination codon insensitive to nonsense-mediated mRNA decay in a new case of congenital disorder of glycosylation type Id (CDG-Id). Hum Mutat 23:477-86 (2004) doi:10.1002/humu.20026
